phosphoribosylaminoimidazolesuccinocarboxamide synthase
Rhea reaction RHEA:22628 (part 1 of 3)

Enzyme classification: EC 6.3.2.6, phosphoribosylaminoimidazolesuccinocarboxamide synthase
Equation: 5-amino-1-(5-phospho-D-ribosyl)imidazole-4-carboxylate + L-aspartate + ATP = (2S)-2-[5-amino-1-(5-phospho-beta-D-ribosyl)imidazole-4-carboxamido]succinate + ADP + phosphate + 2 H(+)
Left side:
- 5-amino-1-(5-phospho-D-ribosyl)imidazole-4-carboxylate [5-amino-1-(5-phosphonato-D-ribosyl)imidazolium-4-carboxylate(2−)]: CHEBI:77657; formula C9H12N3O9P, charge -2; SMILES Nc1c(C(=O)[O-])[nH+]cn1[C@@H]1O[C@H](COP(=O)([O-])[O-])[C@@H](O)[C@H]1O
- L-aspartate [L-aspartate(1−)]: CHEBI:29991; formula C4H6NO4, charge -1; SMILES [NH3+][C@@H](CC(=O)[O-])C(=O)[O-]
- ATP [ATP(4−)]: CHEBI:30616; formula C10H12N5O13P3, charge -4; SMILES Nc1ncnc2c1ncn2[C@@H]1O[C@H](COP(=O)([O-])OP(=O)([O-])OP(=O)([O-])[O-])[C@@H](O)[C@H]1O
Right side:
- (2S)-2-[5-amino-1-(5-phospho-beta-D-ribosyl)imidazole-4-carboxamido]succinate [SAICAR(4−)]: CHEBI:58443; formula C13H15N4O12P, charge -4; SMILES Nc1c(C(=O)N[C@@H](CC(=O)[O-])C(=O)[O-])ncn1[C@@H]1O[C@H](COP(=O)([O-])[O-])[C@@H](O)[C@H]1O
- ADP [ADP(3−)]: CHEBI:456216; formula C10H12N5O10P2, charge -3; SMILES Nc1ncnc2c1ncn2[C@@H]1O[C@H](COP(=O)([O-])OP(=O)([O-])[O-])[C@@H](O)[C@H]1O
- phosphate [hydrogenphosphate]: CHEBI:43474; formula HO4P, charge -2; SMILES O=P([O-])([O-])O
- 2 x H(+) [hydron]: CHEBI:15378; formula H, charge 1; SMILES [H+]
Reaction SMILES (left to right): NC1=C(C(=O)[O-])[NH+]=CN1[C@@H]1O[C@H](COP(=O)([O-])[O-])[C@@H](O)[C@H]1O.[NH3+][C@@H](CC(=O)[O-])C(=O)[O-].NC1=NC=NC2=C1N=CN2[C@@H]1O[C@H](COP(=O)([O-])OP(=O)([O-])OP(=O)([O-])[O-])[C@@H](O)[C@H]1O>>[H][C@]1(COP(=O)([O-])[O-])O[C@@]([H])(N2C=NC(C(=O)N[C@@H](CC(=O)[O-])C(=O)[O-])=C2N)[C@H](O)[C@@H]1O.NC1=NC=NC2=C1N=CN2[C@@H]1O[C@H](COP(=O)([O-])OP(=O)([O-])[O-])[C@@H](O)[C@H]1O.O=P([O-])([O-])O.[H+].[H+]
Status: approved, chemically balanced.
Gene Ontology function: GO:0004639 phosphoribosylaminoimidazolesuccinocarboxamide synthase activity
Cross-references: Reactome R-HSA-73805.5; EcoCyc SAICARSYN-RXN; MetaCyc SAICARSYN-RXN; KEGG R04591

Enzymes curated in Swiss-Prot (541 proteins, 537 organisms):
- Drosophila melanogaster (Fruit fly): Paics, Bifunctional phosphoribosylaminoimidazole carboxylase/phosphoribosylaminoimidazole succinocarboxamide synthetase (Q9I7S8; physiological direction left-to-right; experimental; PMID:10757766)
- Escherichia coli (strain K12): purC, Phosphoribosylaminoimidazole-succinocarboxamide synthase (P0A7D7; experimental; PMID:1534690)
- Homo sapiens (Human): PAICS, Bifunctional phosphoribosylaminoimidazole carboxylase/phosphoribosylaminoimidazole succinocarboxamide synthetase (P22234; physiological direction left-to-right; experimental; PMID:17224163, PMID:31600779)
- Saccharomyces cerevisiae (strain ATCC 204508 / S288c) (Baker's yeast): ADE1, Phosphoribosylaminoimidazole-succinocarboxamide synthase (P27616; physiological direction left-to-right; experimental; PMID:1756975)
- Acaryochloris marina (strain MBIC 11017): purC, Phosphoribosylaminoimidazole-succinocarboxamide synthase (B0CD47; by sequence model)
- Acidiphilium cryptum (strain JF-5): purC, Phosphoribosylaminoimidazole-succinocarboxamide synthase (A5FVI6; by sequence model)
- Acidithiobacillus ferrooxidans (strain ATCC 23270 / DSM 14882 / CIP 104768 / NCIMB 8455) (Ferrobacillus ferrooxidans (strain ATCC 23270)): purC, Phosphoribosylaminoimidazole-succinocarboxamide synthase (B7J6C1; by sequence model)
- Acidithiobacillus ferrooxidans (strain ATCC 53993 / BNL-5-31) (Leptospirillum ferrooxidans (ATCC 53993)): purC, Phosphoribosylaminoimidazole-succinocarboxamide synthase (B5ELM2; by sequence model)
- Acinetobacter baumannii (strain AB0057): purC, Phosphoribosylaminoimidazole-succinocarboxamide synthase (B7I289; by sequence model)
- Acinetobacter baumannii (strain AB307-0294): purC, Phosphoribosylaminoimidazole-succinocarboxamide synthase (B7GV30; by sequence model)
- Acinetobacter baumannii (strain ACICU): purC, Phosphoribosylaminoimidazole-succinocarboxamide synthase (B2I2E3; by sequence model)
- Acinetobacter baumannii (strain ATCC 17978 / DSM 105126 / CIP 53.77 / LMG 1025 / NCDC KC755 / 5377): purC, Phosphoribosylaminoimidazole-succinocarboxamide synthase (A3MA70; by sequence model)
- Acinetobacter baumannii (strain AYE): purC, Phosphoribosylaminoimidazole-succinocarboxamide synthase (B0VA00; by sequence model)
- Acinetobacter baumannii (strain SDF): purC, Phosphoribosylaminoimidazole-succinocarboxamide synthase (B0VPX5; by sequence model)
- Acinetobacter baylyi (strain ATCC 33305 / BD413 / ADP1): purC, Phosphoribosylaminoimidazole-succinocarboxamide synthase (Q6F6U0; by sequence model)
- Actinobacillus succinogenes (strain ATCC 55618 / DSM 22257 / CCUG 43843 / 130Z): purC, Phosphoribosylaminoimidazole-succinocarboxamide synthase (A6VN04; by sequence model)
- Aeromonas salmonicida (strain A449): purC, Phosphoribosylaminoimidazole-succinocarboxamide synthase (A4SR47; by sequence model)
- Agrobacterium fabrum (strain C58 / ATCC 33970) (Agrobacterium tumefaciens (strain C58)): purC2, Putative phosphoribosylaminoimidazole-succinocarboxamide synthase 2 (Q8UCE7); purC1, Phosphoribosylaminoimidazole-succinocarboxamide synthase 1 (Q8UEB7)
- Akkermansia muciniphila (strain ATCC BAA-835 / DSM 22959 / JCM 33894 / BCRC 81048 / CCUG 64013 / CIP 107961 / Muc): purC, Phosphoribosylaminoimidazole-succinocarboxamide synthase (B2UP00; by sequence model)
- Albidiferax ferrireducens (strain ATCC BAA-621 / DSM 15236 / T118) (Rhodoferax ferrireducens): purC, Phosphoribosylaminoimidazole-succinocarboxamide synthase (Q222U2; by sequence model)
- Alcanivorax borkumensis (strain ATCC 700651 / DSM 11573 / NCIMB 13689 / SK2): purC, Phosphoribosylaminoimidazole-succinocarboxamide synthase (Q0VRH1; by sequence model)
- Aliivibrio fischeri (strain ATCC 700601 / ES114) (Vibrio fischeri): purC, Phosphoribosylaminoimidazole-succinocarboxamide synthase (Q5E4Q3; by sequence model)
- Aliivibrio fischeri (strain MJ11) (Vibrio fischeri): purC, Phosphoribosylaminoimidazole-succinocarboxamide synthase (B5FEP5; by sequence model)
- Aliivibrio salmonicida (strain LFI1238) (Vibrio salmonicida (strain LFI1238)): purC, Phosphoribosylaminoimidazole-succinocarboxamide synthase (B6EMJ7; by sequence model)
- Alteromonas mediterranea (strain DSM 17117 / CIP 110805 / LMG 28347 / Deep ecotype): purC, Phosphoribosylaminoimidazole-succinocarboxamide synthase (B4RZW3; by sequence model)
- Anoxybacillus flavithermus (strain DSM 21510 / WK1): purC, Phosphoribosylaminoimidazole-succinocarboxamide synthase (B7GFT5; by sequence model)
- Aquifex aeolicus (strain VF5): purC, Phosphoribosylaminoimidazole-succinocarboxamide synthase (O67881)
- Arabidopsis thaliana (Mouse-ear cress): PUR7, Phosphoribosylaminoimidazole-succinocarboxamide synthase, chloroplastic (P38025)
- Archaeoglobus fulgidus (strain ATCC 49558 / DSM 4304 / JCM 9628 / NBRC 100126 / VC-16): purC, Putative phosphoribosylaminoimidazole-succinocarboxamide synthase (O28996)
- Aromatoleum aromaticum (strain DSM 19018 / LMG 30748 / EbN1) (Azoarcus sp. (strain EbN1)): purC, Phosphoribosylaminoimidazole-succinocarboxamide synthase (Q5P7J7; by sequence model)
- Azoarcus olearius: purC, Phosphoribosylaminoimidazole-succinocarboxamide synthase (A1K9I4; by sequence model)
- Azobacteroides pseudotrichonymphae genomovar. CFP2: purC, Phosphoribosylaminoimidazole-succinocarboxamide synthase (B6YRK7; by sequence model)
- Bacillus anthracis: purC, Phosphoribosylaminoimidazole-succinocarboxamide synthase (Q81ZH5; by sequence model)
- Bacillus anthracis (strain A0248): purC, Phosphoribosylaminoimidazole-succinocarboxamide synthase (C3PBM7; by sequence model)
- Bacillus anthracis (strain CDC 684 / NRRL 3495): purC, Phosphoribosylaminoimidazole-succinocarboxamide synthase (C3L529; by sequence model)
- Bacillus cereus (strain 03BB102): purC, Phosphoribosylaminoimidazole-succinocarboxamide synthase (C1EV60; by sequence model)
- Bacillus cereus (strain AH187): purC, Phosphoribosylaminoimidazole-succinocarboxamide synthase (B7HS29; by sequence model)
- Bacillus cereus (strain AH820): purC, Phosphoribosylaminoimidazole-succinocarboxamide synthase (B7JM82; by sequence model)
- Bacillus cereus (strain ATCC 10987 / NRS 248): purC, Phosphoribosylaminoimidazole-succinocarboxamide synthase (Q73EN8; by sequence model)
- Bacillus cereus (strain ATCC 14579 / DSM 31 / CCUG 7414 / JCM 2152 / NBRC 15305 / NCIMB 9373 / NCTC 2599 / NRRL B-3711): purC, Phosphoribosylaminoimidazole-succinocarboxamide synthase (Q81IQ6; by sequence model)
- Bacillus cereus (strain B4264): purC, Phosphoribosylaminoimidazole-succinocarboxamide synthase (B7H4T3; by sequence model)
- Bacillus cereus (strain G9842): purC, Phosphoribosylaminoimidazole-succinocarboxamide synthase (B7IUV0; by sequence model)
- Bacillus cereus (strain Q1): purC, Phosphoribosylaminoimidazole-succinocarboxamide synthase (B9J1K2; by sequence model)
- Bacillus cereus (strain ZK / E33L): purC, Phosphoribosylaminoimidazole-succinocarboxamide synthase (Q63GT6; by sequence model)
- Bacillus cytotoxicus (strain DSM 22905 / CIP 110041 / 391-98 / NVH 391-98): purC, Phosphoribosylaminoimidazole-succinocarboxamide synthase (A7GKH5; by sequence model)
- Bacillus mycoides (strain KBAB4) (Bacillus weihenstephanensis): purC, Phosphoribosylaminoimidazole-succinocarboxamide synthase (A9VRE8; by sequence model)
- Bacillus subtilis (strain 168): purC, Phosphoribosylaminoimidazole-succinocarboxamide synthase (P12046)
- Bacillus thuringiensis subsp. konkukian (strain 97-27): purC, Phosphoribosylaminoimidazole-succinocarboxamide synthase (Q6HPA7; by sequence model)
- Bacteroides fragilis (strain ATCC 25285 / DSM 2151 / CCUG 4856 / JCM 11019 / LMG 10263 / NCTC 9343 / Onslow / VPI 2553 / EN-2): purC, Phosphoribosylaminoimidazole-succinocarboxamide synthase (Q5LH03; by sequence model)
- Bacteroides fragilis (strain YCH46): purC, Phosphoribosylaminoimidazole-succinocarboxamide synthase (Q64XV7; by sequence model)
- Bacteroides thetaiotaomicron (strain ATCC 29148 / DSM 2079 / JCM 5827 / CCUG 10774 / NCTC 10582 / VPI-5482 / E50): purC, Phosphoribosylaminoimidazole-succinocarboxamide synthase (Q8A004; by sequence model)
- Bartonella henselae (strain ATCC 49882 / DSM 28221 / CCUG 30454 / Houston 1) (Rochalimaea henselae): purC, Phosphoribosylaminoimidazole-succinocarboxamide synthase (Q6G338; by sequence model)
- Bartonella quintana (strain Toulouse) (Rochalimaea quintana): purC, Phosphoribosylaminoimidazole-succinocarboxamide synthase (Q6FZJ2; by sequence model)
- Bartonella tribocorum (strain DSM 28219 / CCUG 45778 / CIP 105476 / IBS 506): purC, Phosphoribosylaminoimidazole-succinocarboxamide synthase (A9IVH1; by sequence model)
- Baumannia cicadellinicola subsp. Homalodisca coagulata: purC, Phosphoribosylaminoimidazole-succinocarboxamide synthase (Q1LU15; by sequence model)
- Bifidobacterium adolescentis (strain ATCC 15703 / DSM 20083 / NCTC 11814 / E194a): purC, Phosphoribosylaminoimidazole-succinocarboxamide synthase (A1A0S2; by sequence model)
- Bifidobacterium animalis subsp. lactis (strain AD011): purC, Phosphoribosylaminoimidazole-succinocarboxamide synthase (B8DTV0; by sequence model)
- Bifidobacterium longum (strain DJO10A): purC, Phosphoribosylaminoimidazole-succinocarboxamide synthase (B3DT37; by sequence model)
- Bifidobacterium longum (strain NCC 2705): purC, Phosphoribosylaminoimidazole-succinocarboxamide synthase (Q8G5A9; by sequence model)
- Bifidobacterium longum subsp. infantis (strain ATCC 15697 / DSM 20088 / JCM 1222 / NCTC 11817 / S12): purC, Phosphoribosylaminoimidazole-succinocarboxamide synthase (B7GU64; by sequence model)
- Bordetella bronchiseptica (strain ATCC BAA-588 / NCTC 13252 / RB50) (Alcaligenes bronchisepticus): purC, Phosphoribosylaminoimidazole-succinocarboxamide synthase (Q7WMI1; by sequence model)
- Bordetella parapertussis (strain 12822 / ATCC BAA-587 / NCTC 13253): purC, Phosphoribosylaminoimidazole-succinocarboxamide synthase (Q7WB15; by sequence model)
- Bordetella pertussis (strain Tohama I / ATCC BAA-589 / NCTC 13251): purC, Phosphoribosylaminoimidazole-succinocarboxamide synthase (Q7VY42; by sequence model)
- Bordetella petrii (strain ATCC BAA-461 / DSM 12804 / CCUG 43448 / CIP 107267 / Se-1111R): purC, Phosphoribosylaminoimidazole-succinocarboxamide synthase (A9HZF7; by sequence model)
- Bradyrhizobium diazoefficiens (strain JCM 10833 / BCRC 13528 / IAM 13628 / NBRC 14792 / USDA 110): purC1, Phosphoribosylaminoimidazole-succinocarboxamide synthase A (Q89IB0); purC2, Putative phosphoribosylaminoimidazole-succinocarboxamide synthase B (Q89W81)
- Brevibacillus brevis (strain 47 / JCM 6285 / NBRC 100599): purC, Phosphoribosylaminoimidazole-succinocarboxamide synthase (C0ZKC3; by sequence model)
- Brucella abortus (strain 2308): purC, Phosphoribosylaminoimidazole-succinocarboxamide synthase (Q2YNG1; by sequence model)
- Brucella abortus (strain S19): purC, Phosphoribosylaminoimidazole-succinocarboxamide synthase (B2S578; by sequence model)
- Brucella abortus biovar 1 (strain 9-941): purC, Phosphoribosylaminoimidazole-succinocarboxamide synthase (Q57DR3; by sequence model)
- Brucella anthropi (strain ATCC 49188 / DSM 6882 / CCUG 24695 / JCM 21032 / LMG 3331 / NBRC 15819 / NCTC 12168 / Alc 37) (Ochrobactrum anthropi): purC, Phosphoribosylaminoimidazole-succinocarboxamide synthase (A6X1J2; by sequence model)
- Brucella canis (strain ATCC 23365 / NCTC 10854 / RM-666): purC, Phosphoribosylaminoimidazole-succinocarboxamide synthase (A9MAL9; by sequence model)
- Brucella melitensis biotype 1 (strain ATCC 23456 / CCUG 17765 / NCTC 10094 / 16M): purC, Phosphoribosylaminoimidazole-succinocarboxamide synthase (Q8YGN6; by sequence model)
- Brucella melitensis biotype 2 (strain ATCC 23457): purC, Phosphoribosylaminoimidazole-succinocarboxamide synthase (C0RIH6; by sequence model)
- Brucella ovis (strain ATCC 25840 / 63/290 / NCTC 10512): purC, Phosphoribosylaminoimidazole-succinocarboxamide synthase (A5VQ20; by sequence model)
- Brucella suis (strain ATCC 23445 / NCTC 10510): purC, Phosphoribosylaminoimidazole-succinocarboxamide synthase (B0CLG9; by sequence model)
- Brucella suis biovar 1 (strain 1330): purC, Phosphoribosylaminoimidazole-succinocarboxamide synthase (Q8G178; by sequence model)
- Caenorhabditis elegans: paic-1, Probable multifunctional protein ADE2 (Q10457)
- Caldanaerobacter subterraneus subsp. tengcongensis (strain DSM 15242 / JCM 11007 / NBRC 100824 / MB4) (Thermoanaerobacter tengcongensis): purC, Phosphoribosylaminoimidazole-succinocarboxamide synthase (Q8RC58; by sequence model)
- Caldivirga maquilingensis (strain ATCC 700844 / DSM 13496 / JCM 10307 / IC-167): purC, Phosphoribosylaminoimidazole-succinocarboxamide synthase (A8MCJ8; by sequence model)
- Campylobacter concisus (strain 13826): purC, Phosphoribosylaminoimidazole-succinocarboxamide synthase (A7ZD85; by sequence model)
- Campylobacter curvus (strain 525.92): purC, Phosphoribosylaminoimidazole-succinocarboxamide synthase (A7GYK7; by sequence model)
- Campylobacter fetus subsp. fetus (strain 82-40): purC, Phosphoribosylaminoimidazole-succinocarboxamide synthase (A0RPI2; by sequence model)
- Campylobacter hominis (strain ATCC BAA-381 / DSM 21671 / CCUG 45161 / LMG 19568 / NCTC 13146 / CH001A): purC, Phosphoribosylaminoimidazole-succinocarboxamide synthase (A7I1M0; by sequence model)
- Campylobacter jejuni (strain RM1221): purC, Phosphoribosylaminoimidazole-succinocarboxamide synthase (Q5HVQ1; by sequence model)
- Campylobacter jejuni subsp. doylei (strain ATCC BAA-1458 / RM4099 / 269.97): purC, Phosphoribosylaminoimidazole-succinocarboxamide synthase (A7H4M4; by sequence model)
- Campylobacter jejuni subsp. jejuni serotype O:2 (strain ATCC 700819 / NCTC 11168): purC, Phosphoribosylaminoimidazole-succinocarboxamide synthase (Q9PHZ9; by sequence model)
- Campylobacter jejuni subsp. jejuni serotype O:23/36 (strain 81-176): purC, Phosphoribosylaminoimidazole-succinocarboxamide synthase (A1VYM4; by sequence model)
- Campylobacter jejuni subsp. jejuni serotype O:6 (strain 81116 / NCTC 11828): purC, Phosphoribosylaminoimidazole-succinocarboxamide synthase (A8FKT8; by sequence model)
- Candida albicans (Yeast): ADE1, Phosphoribosylaminoimidazole-succinocarboxamide synthase (P43060)
- Candida maltosa (Yeast): ADE1, Phosphoribosylaminoimidazole-succinocarboxamide synthase (P27602)
- Caulobacter vibrioides (strain ATCC 19089 / CIP 103742 / CB 15) (Caulobacter crescentus): purC2, Putative phosphoribosylaminoimidazole-succinocarboxamide synthase 2 (Q9A3G2); purC1, Phosphoribosylaminoimidazole-succinocarboxamide synthase 1 (Q9A5F9)
- Cellvibrio japonicus (strain Ueda107) (Pseudomonas fluorescens subsp. cellulosa): purC, Phosphoribosylaminoimidazole-succinocarboxamide synthase (B3PC16; by sequence model)
- Cenarchaeum symbiosum (strain A): purC, Phosphoribosylaminoimidazole-succinocarboxamide synthase (A0RW02; by sequence model)
- Chelativorans sp. (strain BNC1): purC, Phosphoribosylaminoimidazole-succinocarboxamide synthase (Q11IU8; by sequence model)
- Chlorobaculum parvum (strain DSM 263 / NCIMB 8327) (Chlorobium vibrioforme subsp. thiosulfatophilum): purC, Phosphoribosylaminoimidazole-succinocarboxamide synthase (B3QP02; by sequence model)
- Chlorobaculum tepidum (strain ATCC 49652 / DSM 12025 / NBRC 103806 / TLS) (Chlorobium tepidum): purC, Phosphoribosylaminoimidazole-succinocarboxamide synthase (Q8KDT4; by sequence model)
- Chlorobium chlorochromatii (strain CaD3): purC, Phosphoribosylaminoimidazole-succinocarboxamide synthase (Q3AQN3; by sequence model)
- Chlorobium limicola (strain DSM 245 / NBRC 103803 / 6330): purC, Phosphoribosylaminoimidazole-succinocarboxamide synthase (B3ECH5; by sequence model)
- Chlorobium luteolum (strain DSM 273 / BCRC 81028 / 2530) (Pelodictyon luteolum): purC, Phosphoribosylaminoimidazole-succinocarboxamide synthase (Q3B3M5; by sequence model)
- Chlorobium phaeobacteroides (strain BS1): purC, Phosphoribosylaminoimidazole-succinocarboxamide synthase (B3EQL0; by sequence model)
- Chlorobium phaeobacteroides (strain DSM 266 / SMG 266 / 2430): purC, Phosphoribosylaminoimidazole-succinocarboxamide synthase (A1BF89; by sequence model)
- Chlorobium phaeovibrioides (strain DSM 265 / 1930) (Prosthecochloris vibrioformis (strain DSM 265)): purC, Phosphoribosylaminoimidazole-succinocarboxamide synthase (A4SE69; by sequence model)
- Chloroflexus aggregans (strain MD-66 / DSM 9485): purC, Phosphoribosylaminoimidazole-succinocarboxamide synthase (B8GCM2; by sequence model)
- Chloroflexus aurantiacus (strain ATCC 29364 / DSM 637 / Y-400-fl): purC, Phosphoribosylaminoimidazole-succinocarboxamide synthase (B9LC05; by sequence model)
- Chloroflexus aurantiacus (strain ATCC 29366 / DSM 635 / J-10-fl): purC, Phosphoribosylaminoimidazole-succinocarboxamide synthase (A9WK38; by sequence model)
- Chloroherpeton thalassium (strain ATCC 35110 / GB-78): purC, Phosphoribosylaminoimidazole-succinocarboxamide synthase (B3QYX5; by sequence model)
- Chromobacterium violaceum (strain ATCC 12472 / DSM 30191 / JCM 1249 / CCUG 213 / NBRC 12614 / NCIMB 9131 / NCTC 9757 / MK): purC, Phosphoribosylaminoimidazole-succinocarboxamide synthase (Q7P1P8; by sequence model)
- Chromohalobacter israelensis (strain ATCC BAA-138 / DSM 3043 / CIP 106854 / NCIMB 13768 / 1H11) (Chromohalobacter salexigens): purC, Phosphoribosylaminoimidazole-succinocarboxamide synthase (Q1QTP9; by sequence model)
- Citrifermentans bemidjiense (strain ATCC BAA-1014 / DSM 16622 / JCM 12645 / Bem) (Geobacter bemidjiensis): purC, Phosphoribosylaminoimidazole-succinocarboxamide synthase (B5EGN6; by sequence model)
- Citrobacter koseri (strain ATCC BAA-895 / CDC 4225-83 / SGSC4696): purC, Phosphoribosylaminoimidazole-succinocarboxamide synthase (A8ADB1; by sequence model)
- Clostridium acetobutylicum (strain ATCC 824 / DSM 792 / JCM 1419 / IAM 19013 / LMG 5710 / NBRC 13948 / NRRL B-527 / VKM B-1787 / 2291 / W): purC, Phosphoribosylaminoimidazole-succinocarboxamide synthase (Q97J95; by sequence model)
- Clostridium beijerinckii (strain ATCC 51743 / NCIMB 8052) (Clostridium acetobutylicum): purC, Phosphoribosylaminoimidazole-succinocarboxamide synthase (A6LSA9; by sequence model)
- Clostridium botulinum (strain 657 / Type Ba4): purC, Phosphoribosylaminoimidazole-succinocarboxamide synthase (C3L2V3; by sequence model)
- Clostridium botulinum (strain ATCC 19397 / Type A): purC, Phosphoribosylaminoimidazole-succinocarboxamide synthase (A7FXD7; by sequence model)
- Clostridium botulinum (strain Alaska E43 / Type E3): purC, Phosphoribosylaminoimidazole-succinocarboxamide synthase (B2V3B9; by sequence model)
- Clostridium botulinum (strain Eklund 17B / Type B): purC, Phosphoribosylaminoimidazole-succinocarboxamide synthase (B2TN72; by sequence model)
- Clostridium botulinum (strain Hall / ATCC 3502 / NCTC 13319 / Type A): purC, Phosphoribosylaminoimidazole-succinocarboxamide synthase (A5I5W3; by sequence model)
- Clostridium botulinum (strain Kyoto / Type A2): purC, Phosphoribosylaminoimidazole-succinocarboxamide synthase (C1FV80; by sequence model)
- Clostridium botulinum (strain Langeland / NCTC 10281 / Type F): purC, Phosphoribosylaminoimidazole-succinocarboxamide synthase (A7GHA0; by sequence model)
- Clostridium botulinum (strain Loch Maree / Type A3): purC, Phosphoribosylaminoimidazole-succinocarboxamide synthase (B1KZ59; by sequence model)
- Clostridium botulinum (strain Okra / Type B1): purC, Phosphoribosylaminoimidazole-succinocarboxamide synthase (B1IL61; by sequence model)
- Clostridium kluyveri (strain ATCC 8527 / DSM 555 / NBRC 12016 / NCIMB 10680 / K1): purC, Phosphoribosylaminoimidazole-succinocarboxamide synthase (A5N0Q4; by sequence model)
- Clostridium kluyveri (strain NBRC 12016): purC, Phosphoribosylaminoimidazole-succinocarboxamide synthase (B9E4L0; by sequence model)
- Clostridium novyi (strain NT): purC, Phosphoribosylaminoimidazole-succinocarboxamide synthase (A0Q1J4; by sequence model)
- Clostridium perfringens (strain 13 / Type A): purC, Phosphoribosylaminoimidazole-succinocarboxamide synthase (Q8XMK6; by sequence model)
- Clostridium perfringens (strain ATCC 13124 / DSM 756 / JCM 1290 / NCIMB 6125 / NCTC 8237 / Type A): purC, Phosphoribosylaminoimidazole-succinocarboxamide synthase (Q0TTB4; by sequence model)
- Clostridium perfringens (strain SM101 / Type A): purC, Phosphoribosylaminoimidazole-succinocarboxamide synthase (Q0SV52; by sequence model)
- Clostridium tetani (strain Massachusetts / E88): purC, Phosphoribosylaminoimidazole-succinocarboxamide synthase (Q895U7; by sequence model)
- Colwellia psychrerythraea (strain 34H / ATCC BAA-681) (Vibrio psychroerythus): purC, Phosphoribosylaminoimidazole-succinocarboxamide synthase (Q480B3; by sequence model)
- Coprothermobacter proteolyticus (strain ATCC 35245 / DSM 5265 / OCM 4 / BT): purC, Phosphoribosylaminoimidazole-succinocarboxamide synthase (B5Y714; by sequence model)
- Corynebacterium ammoniagenes (Brevibacterium ammoniagenes): purC, Phosphoribosylaminoimidazole-succinocarboxamide synthase (Q9RHX2; by sequence model)
- Corynebacterium diphtheriae (strain ATCC 700971 / NCTC 13129 / Biotype gravis): purC, Phosphoribosylaminoimidazole-succinocarboxamide synthase (Q6NFG4; by sequence model)
- Corynebacterium efficiens (strain DSM 44549 / YS-314 / AJ 12310 / JCM 11189 / NBRC 100395): purC, Phosphoribosylaminoimidazole-succinocarboxamide synthase (Q8FML6; by sequence model)
- Corynebacterium glutamicum (strain ATCC 13032 / DSM 20300 / JCM 1318 / BCRC 11384 / CCUG 27702 / LMG 3730 / NBRC 12168 / NCIMB 10025 / NRRL B-2784 / 534): purC, Phosphoribosylaminoimidazole-succinocarboxamide synthase (Q8NMH6; by sequence model)
- Corynebacterium glutamicum (strain R): purC, Phosphoribosylaminoimidazole-succinocarboxamide synthase (A4QGZ4; by sequence model)
- Corynebacterium urealyticum (strain ATCC 43042 / DSM 7109): purC, Phosphoribosylaminoimidazole-succinocarboxamide synthase (B1VIK2; by sequence model)
- Coxiella burnetii (strain RSA 493 / Nine Mile phase I): purC, Phosphoribosylaminoimidazole-succinocarboxamide synthase (Q83CA8; by sequence model)
- Cronobacter sakazakii (strain ATCC BAA-894) (Enterobacter sakazakii): purC, Phosphoribosylaminoimidazole-succinocarboxamide synthase (A7ML04; by sequence model)
- Cupriavidus metallidurans (strain ATCC 43123 / DSM 2839 / NBRC 102507 / CH34) (Ralstonia metallidurans): purC, Phosphoribosylaminoimidazole-succinocarboxamide synthase (Q1LR36; by sequence model)
- Cupriavidus necator (strain ATCC 17699 / DSM 428 / KCTC 22496 / NCIMB 10442 / H16 / Stanier 337) (Ralstonia eutropha): purC, Phosphoribosylaminoimidazole-succinocarboxamide synthase (Q0KE53; by sequence model)
- Cupriavidus pinatubonensis (strain JMP 134 / LMG 1197) (Cupriavidus necator (strain JMP 134)): purC, Phosphoribosylaminoimidazole-succinocarboxamide synthase (Q475J5; by sequence model)
- Cupriavidus taiwanensis (strain DSM 17343 / BCRC 17206 / CCUG 44338 / CIP 107171 / LMG 19424 / R1) (Ralstonia taiwanensis (strain LMG 19424)): purC, Phosphoribosylaminoimidazole-succinocarboxamide synthase (B2AHE3; by sequence model)
- Cyanothece sp. (strain PCC 7425 / ATCC 29141): purC, Phosphoribosylaminoimidazole-succinocarboxamide synthase (B8HK56; by sequence model)
- Cytophaga hutchinsonii (strain ATCC 33406 / DSM 1761 / CIP 103989 / NBRC 15051 / NCIMB 9469 / D465): purC, Phosphoribosylaminoimidazole-succinocarboxamide synthase (Q11TT6; by sequence model)
- Dechloromonas aromatica (strain RCB): purC, Phosphoribosylaminoimidazole-succinocarboxamide synthase (Q479W2; by sequence model)
- Deinococcus deserti (strain DSM 17065 / CIP 109153 / LMG 22923 / VCD115): purC, Phosphoribosylaminoimidazole-succinocarboxamide synthase (C1CYX1; by sequence model)
- Deinococcus geothermalis (strain DSM 11300 / CIP 105573 / AG-3a): purC, Phosphoribosylaminoimidazole-succinocarboxamide synthase (Q1J2B4; by sequence model)
- Deinococcus radiodurans (strain ATCC 13939 / DSM 20539 / JCM 16871 / CCUG 27074 / LMG 4051 / NBRC 15346 / NCIMB 9279 / VKM B-1422 / R1): purC, Phosphoribosylaminoimidazole-succinocarboxamide synthase (Q9RXT0; by sequence model)
- Desulfatibacillum aliphaticivorans: purC, Phosphoribosylaminoimidazole-succinocarboxamide synthase (B8FI50; by sequence model)
- Desulfitobacterium hafniense (strain DSM 10664 / DCB-2): purC, Phosphoribosylaminoimidazole-succinocarboxamide synthase (B8FP01; by sequence model)
- Desulfitobacterium hafniense (strain Y51): purC, Phosphoribosylaminoimidazole-succinocarboxamide synthase (Q24QH2; by sequence model)
- Desulforamulus reducens (strain ATCC BAA-1160 / DSM 100696 / MI-1) (Desulfotomaculum reducens): purC, Phosphoribosylaminoimidazole-succinocarboxamide synthase (A4J726; by sequence model)
- Desulforapulum autotrophicum (strain ATCC 43914 / DSM 3382 / VKM B-1955 / HRM2) (Desulfobacterium autotrophicum): purC, Phosphoribosylaminoimidazole-succinocarboxamide synthase (C0QH22; by sequence model)
- Desulfosudis oleivorans (strain DSM 6200 / JCM 39069 / Hxd3) (Desulfococcus oleovorans): purC, Phosphoribosylaminoimidazole-succinocarboxamide synthase (A8ZVI6; by sequence model)
- Desulfotalea psychrophila (strain LSv54 / DSM 12343): purC, Phosphoribosylaminoimidazole-succinocarboxamide synthase (Q6AK95; by sequence model)
- Dichelobacter nodosus (strain VCS1703A): purC, Phosphoribosylaminoimidazole-succinocarboxamide synthase (A5EXP1; by sequence model)
- Dictyostelium discoideum (Social amoeba): purC/E, Bifunctional purine synthesis protein purC/E (Q54QE4)
- Dinoroseobacter shibae (strain DSM 16493 / NCIMB 14021 / DFL 12): purC, Phosphoribosylaminoimidazole-succinocarboxamide synthase (A8LSK4; by sequence model)
- Edwardsiella ictaluri (strain 93-146): purC, Phosphoribosylaminoimidazole-succinocarboxamide synthase (C5B7A4; by sequence model)
- Ehrlichia chaffeensis (strain ATCC CRL-10679 / Arkansas): purC, Phosphoribosylaminoimidazole-succinocarboxamide synthase (Q2GHH2; by sequence model)
- Ehrlichia sennetsu (strain ATCC VR-367 / Miyayama) (Neorickettsia sennetsu): purC, Phosphoribosylaminoimidazole-succinocarboxamide synthase (Q2GCS7; by sequence model)
- Elusimicrobium minutum (strain Pei191): purC, Phosphoribosylaminoimidazole-succinocarboxamide synthase (B2KCE9; by sequence model)
- Enterobacter sp. (strain 638): purC, Phosphoribosylaminoimidazole-succinocarboxamide synthase (A4WD56; by sequence model)
- Enterococcus faecalis (strain ATCC 700802 / V583): purC, Phosphoribosylaminoimidazole-succinocarboxamide synthase (Q833Y6; by sequence model)
- Erwinia tasmaniensis (strain DSM 17950 / CFBP 7177 / CIP 109463 / NCPPB 4357 / Et1/99): purC, Phosphoribosylaminoimidazole-succinocarboxamide synthase (B2VE61; by sequence model)
- Erythrobacter litoralis (strain HTCC2594): purC, Phosphoribosylaminoimidazole-succinocarboxamide synthase (Q2NCK7; by sequence model)
- Escherichia coli (strain 55989 / EAEC): purC, Phosphoribosylaminoimidazole-succinocarboxamide synthase (B7LCL4; by sequence model)
- Escherichia coli (strain ATCC 8739 / DSM 1576 / NBRC 3972 / NCIMB 8545 / WDCM 00012 / Crooks): purC, Phosphoribosylaminoimidazole-succinocarboxamide synthase (B1IWI3; by sequence model)
- Escherichia coli (strain K12 / DH10B): purC, Phosphoribosylaminoimidazole-succinocarboxamide synthase (B1XAE8; by sequence model)
- Escherichia coli (strain K12 / MC4100 / BW2952): purC, Phosphoribosylaminoimidazole-succinocarboxamide synthase (C4ZX51; by sequence model)
- Escherichia coli (strain SE11): purC, Phosphoribosylaminoimidazole-succinocarboxamide synthase (B6I546; by sequence model)
- Escherichia coli (strain SMS-3-5 / SECEC): purC, Phosphoribosylaminoimidazole-succinocarboxamide synthase (B1LNC6; by sequence model)
- Escherichia coli O127:H6 (strain E2348/69 / EPEC): purC, Phosphoribosylaminoimidazole-succinocarboxamide synthase (B7UGM6; by sequence model)
- Escherichia coli O139:H28 (strain E24377A / ETEC): purC, Phosphoribosylaminoimidazole-succinocarboxamide synthase (A7ZPS1; by sequence model)
